N(7)-methylguanine-tRNA biosynthesis in Rhizobium johnstonii (strain DSM 114642 / LMG 32736 / 3841) (Rhizobium leguminosarum bv. viciae)

Class: tRNA modification

Member: tRNA (guanine-N(7)-)-methyltransferase, gene trmB (RL0388), UniProt Q1MMC3, EC 2.1.1.33
  guanosine(46) in tRNA + S-adenosyl-L-methionine = N(7)-methylguanosine(46) in tRNA + S-adenosyl-L-homocysteine [RHEA:42708]
  Evidence for the pathway: by sequence model
